Ortholog: mitochondrial import protein 2
KEGG ortholog K28712
Symbol: MIM2
